A biosynthetic gene cluster
Organism: Actinosynnema pretiosum subsp. auranticum (NCBI taxon 42198)
Biosynthetic class: PKS
Locus: AF453501.1
Annotation: completeness unknown, quality questionable.

Genes, in cluster order
asm37 (AAM54115.1; 558 aa, + strand): unknown
asm36 (AAM54114.1; 105 aa, + strand): unknown
asm35 (AAM54113.1; 392 aa, - strand): bicyclomycin resistant protein. predicted role: transport
asm34 (AAM54112.1; 204 aa, - strand): transcriptional regulator. predicted role: regulatory
asm33 (AAM54111.1; 190 aa, + strand): dihydrofolate reductase
asm32 (AAM54110.1; 67 aa, - strand): unknown
asm31 (AAM54109.1; 348 aa, + strand): RNA polymerase sigma factor
asm30 (AAM54108.1; 1005 aa, - strand): cytochrome P450. predicted role: biosynthetic, additional; domains p450
asm29 (AAM54107.1; 193 aa, + strand): transcriptional regulator. predicted role: regulatory
asm28 (AAM54106.1; 154 aa, + strand): unknown
asm27 (AAM54105.1; 341 aa, - strand): glucose 1-dehydrogenase. predicted role: biosynthetic, additional; domain order PKS_KR
asm26 (AAM54104.1; 80 aa, + strand): acyl carrier protein
asm25 (AAM54103.1; 402 aa, - strand): glycosyltransferase. predicted role: biosynthetic, additional; domains MGT
asmB (AAM54076.1; 3073 aa, - strand): polyketide synthase. predicted role: biosynthetic; domain order PKS_KS(Modular-KS) - PKS_AT - PKS_DH - PKS_KR - ACP - PKS_KS(Modular-KS) - PKS_AT - ACP - PKS_Docking_Cterm
asmA (AAM54075.1; 4684 aa, - strand): polyketide synthase. predicted role: biosynthetic; domain order CAL_domain - PKS_PP - PKS_KS(Modular-KS) - PKS_AT - PKS_DH - PKS_ER - PKS_KR - ACP - PKS_KS(Modular-KS) - PKS_AT - PKS_DH - PKS_KR - PKS_PP
asm24 (AAM54102.1; 388 aa, - strand): 3-amino-5-hydroxybenzoate synthase. predicted role: biosynthetic, additional; domain order Aminotran_1_2
asm23 (AAM54101.1; 144 aa, + strand): 5-deoxy-5-amino-3-dehydroquinate dehydratase
asm22 (AAM54100.1; 251 aa, - strand): kinase. predicted role: other
asm21 (AAM54099.1; 668 aa, - strand): O-carbamoyltransferase. predicted role: biosynthetic, additional; domains Carbam_trans_N
asm20 (AAM54098.1; 115 aa, + strand): unknown
asm19 (AAM54097.1; 378 aa, - strand): 3-O-acyltransferase. predicted role: biosynthetic, additional
asm18 (AAM54096.1; 913 aa, - strand): transcriptional activator. predicted role: regulatory
asm17 (AAM54095.1; 167 aa, - strand): O-methyltransferase. predicted role: biosynthetic, additional; domains Methyltransf_3
asm16 (AAM54094.1; 437 aa, - strand): unknown. predicted role: biosynthetic, additional
asm15 (AAM54093.1; 357 aa, - strand): acyl-CoA dehydrogenase. predicted role: biosynthetic, additional; domains Acyl-CoA_dh_N, Acyl-CoA_dh_M, Acyl-CoA_dh_1
asm14 (AAM54092.1; 90 aa, - strand): acyl carrier protein. predicted role: biosynthetic, additional; domain order PP-binding
asm13 (AAM54091.1; 341 aa, - strand): 3-hydroxyacyl-CoA dehydrogenase. predicted role: biosynthetic, additional
asm12 (AAM54090.1; 441 aa, + strand): halogenase. predicted role: biosynthetic, additional; domains DAO, Trp_halogenase
asm11 (AAM54089.1; 480 aa, + strand): oxygenase. predicted role: biosynthetic, additional
asm10 (AAM54088.1; 294 aa, + strand): methyltransferase
asm9 (AAM54087.1; 259 aa, - strand): amide synthase
asmD (AAM54078.1; 3324 aa, - strand): polyketide synthase. predicted role: biosynthetic; domain order PKS_Docking_Nterm - PKS_KS(Modular-KS) - PKS_AT - PKS_DH - PKS_KR - ACP - PKS_KS(Modular-KS) - PKS_AT - PKS_DH - PKS_KR - ACP
asmC (AAM54077.1; 1589 aa, - strand): polyketide synthase. predicted role: biosynthetic; domain order PKS_Docking_Nterm - PKS_KS(Modular-KS) - PKS_AT - PKS_KR - PKS_PP - PKS_Docking_Cterm
asm8 (AAM54086.1; 1117 aa, - strand): transcriptional regulator. predicted role: regulatory
asm7 (AAM54085.1; 348 aa, + strand): methyltransferase. predicted role: biosynthetic, additional
asm6 (AAM54084.1; 97 aa, - strand): unknown
asm5 (AAM54083.1; 416 aa, - strand): Na+/H+ antiporter. predicted role: transport
asm4 (AAM54082.1; 748 aa, - strand): ABC transporter. predicted role: transport
asm3 (AAM54081.1; 88 aa, - strand): unknown
asm2 (AAM54080.1; 214 aa, - strand): transcriptional repressor. predicted role: regulatory
asm1 (AAM54079.1; 241 aa, + strand): quinone oxidoreductase. predicted role: biosynthetic, additional; domain order PKS_ER

References: PMID 12060743

This cluster makes maytansine, ansamitocin P-3 (MIBiG BGC0000020).

Compounds
maytansine: C34H46ClN3O10, 691.2872 Da; SMILES C[C@@H]1[C@@H]2C[C@]([C@@H](/C=C/C=C(/CC3=CC(=C(C(=C3)OC)Cl)N(C(=O)C[C@@H]([C@]4([C@H]1O4)C)OC(=O)[C@H](C)N(C)C(=O)C)C)\C)OC)(NC(=O)O2)O; database ids pubchem:5281828
ansamitocin P-3: C32H43ClN2O9, 634.2657 Da; SMILES C[C@@H]1[C@@H]2C[C@]([C@@H](/C=C/C=C(/CC3=CC(=C(C(=C3)OC)Cl)N(C(=O)C[C@@H]([C@]4([C@H]1O4)C)OC(=O)C(C)C)C)\C)OC)(NC(=O)O2)O